UFD1L: innate immunity interactions
Curated in InnateDB. Organism: Homo sapiens.

ADRB2 interacts with UFD1L (physical association). coimmunoprecipitation, epithelial cell, embryonic kidney cell line, PMID 23798571; affinity chromatography technology, PMID 23798571
EZH2 interacts with UFD1L (physical association). anti bait coimmunoprecipitation, epithelial cell, prostate gland, PMID 24457600; affinity chromatography technology, PMID 24457600
SUZ12 interacts with UFD1L (physical association). anti bait coimmunoprecipitation, epithelial cell, prostate gland, PMID 24457600; affinity chromatography technology, PMID 24457600